Schematic diagram of G0/G1 phase arrest and ROS-dependent MAPKs pathway in which furanodienone induces cell growth inhibition and cell death in CRC cells
Furanodienone induces G0/G1 arrest and causes apoptosis via the ROS/MAPKs-mediated caspase-dependent pathway in human colorectal cancer cells: a study in vitro and in vivo. Ying Jiang, et al. Cell Death Dis. 2017 May;8(5):e2815. PMC5520734, F7

A schematic diagram of G0/G1 phase arrest and ROS-dependent MAPKs pathway in which furanodienone induces cell growth inhibition and cell death in CRC cells

Candidate Homo sapiens genes, from OCR of the figure and alias matching: CCND1, CDK6, CDK4, CASP8, BAX, CASP9
Candidate Mus musculus genes, from OCR of the figure and alias matching: Ccnd1, Cdk6, Cdk4, Cdk2, Casp8, Bc1, Bax, Casp9
